Pathway figure: mTOR-signaling pathway: mTORC1 and mTORC2 complexes and the key signaling nodes that regulate mTORC1 and mTORC2
Paper: Mammalian target of rapamycin (mTOR): a central regulator of male fertility?. Tito T. Jesus, et al. Crit Rev Biochem Mol Biol. ;52(3):235-253. PMC5499698, F1
Possible Homo sapiens genes, matched automatically to the figure's text: GRB2, PTEN, PDK1, TSC2, TSC1, RHEB, MTOR, DEPTOR, RICTOR, MLST8, TTI1

Caption: mTOR-signaling pathway: mTORC1 and mTORC2 complexes and the key signaling nodes that regulate mTORC1 and mTORC2. Critical inputs regulating mTORC1 include growth factors, DNA damage, energy status, and oxygen. mTORC2 is activated by growth factors and ribosomes in a poorly understood mechanism. Akt: protein kinase B; AMPK: adenosine monophosphate-activated protein kinase; ERK1/2: extracellular-signal-regulated kinase 1/2; Grb2: growth factor receptor-bound protein 2; IRS: insulin receptor substrates; LKB1: Liver Kinase B1; MEK: mitogen-activated protein kinase kinase; PI3K: phosphoinositide 3-kinase; PTEN: phosphatase and tensin homolog; PDK1: 3-phosphoinositide-dependent protein kinase-1; raptor: regulatory-associated protein of mTOR; rictor: rapamycin-insensitive companion of mTOR; REDD1: regulation of DNA damage response 1; RSK1: p90 ribosomal S6 kinase 1; TSC1/2: tuberous sclerosis 1/2; Rheb: Ras homolog enriched in brain GTPase; SOS: Ras-guanine exchange factor. (see color version of this figure at www.informahealthcare.com/bmg).
